Transcription factor: DNMT1 (DNA methyltransferase 1)
Organism: Homo sapiens
Source: CollecTRI
Content: signed transcription factor to target gene interactions collected from curated and text-mined resources

Activated targets (9):
- BAG1 (BAG cochaperone 1): ExTRI, GEREDB, SIGNOR, TRRUST; PMID 18413740
- BAG3 (BAG cochaperone 3): SIGNOR; PMID 18413740
- BAG4 (BAG cochaperone 4): SIGNOR; PMID 18413740
- CDKN1A (cyclin dependent kinase inhibitor 1A): ExTRI, NTNU curated; PMID 16276353, 19056828, 21229291, 21572997, 21868513, 23658227, 9588214
- HOXA7 (homeobox A7): ExTRI, GEREDB; PMID 18460542
- IRF8 (interferon regulatory factor 8): GEREDB; PMID 19074829
- MSH2 (mutS homolog 2): TRRUST; PMID 16473673
- TERT (telomerase reverse transcriptase): ExTRI, TRRUST; PMID 11319624, 19914212, 20625516
- VEGFA (vascular endothelial growth factor A): ExTRI, GEREDB, TRRUST; PMID 10585594, 17934516

Repressed targets (19):
- MBD2 (methyl-CpG binding domain protein 2): SIGNOR, TRRUST; PMID 15618232
- FOXP3 (forkhead box P3): ExTRI, GEREDB, IntAct, NTNU curated, SIGNOR; PMID 19109157, 19454658, 23687305, 32905139
- IL32 (interleukin 32): GEREDB, SIGNOR, TRRUST; PMID 20889550
- TNFRSF10B (TNF receptor superfamily member 10b): ExTRI, TRRUST; PMID 20398055
- BIRC5 (baculoviral IAP repeat containing 5): ExTRI, GEREDB, TRRUST; PMID 15657147, 17124180, 21239736
- ESR1 (estrogen receptor 1): ExTRI, SIGNOR, TRRUST; PMID 12789259, 15746193, 17172825, 19001520, 20946668, 21655924, 22558281, 22975348, 23242655, 24058781
- TIMP3 (TIMP metallopeptidase inhibitor 3): TRRUST; PMID 22982189
- KLF4 (KLF transcription factor 4): ExTRI, NTNU curated; PMID 24755985
- GAD1 (glutamate decarboxylase 1): ExTRI, GEREDB, SIGNOR, TRRUST; PMID 16113080, 17065238, 19029285
- CDH1 (cadherin 1): ExTRI, GEREDB, TRRUST; PMID 16887905, 17178861, 17575144, 18049164, 18974268, 19635753, 19881540, 21846773
- CDKN2B (cyclin dependent kinase inhibitor 2B): ExTRI, GEREDB, TRRUST; PMID 19545050, 19881540, 23457487
- CXCR4 (C-X-C motif chemokine receptor 4): ExTRI, TRRUST; PMID 19932585
- CASP8 (caspase 8): TRRUST; PMID 20398055
- MT1F (metallothionein 1F): GEREDB; PMID 12417732, 16329111
- RB1 (RB transcriptional corepressor 1): ExTRI, TRRUST; PMID 11420729, 11847125, 16616919, 17575144, 17934516
- CD8A (CD8 subunit alpha): GEREDB; PMID 16585546
- BMP2 (bone morphogenetic protein 2): TRRUST; PMID 21551187
- IL3 (interleukin 3): ExTRI, TRRUST; PMID 15735013
- RELN (reelin): ExTRI, GEREDB, SIGNOR, TRRUST; PMID 15671176, 16113080, 19029285

Targets with no sign in the literature, counted as activated by default (159):
- ABCA1: ExTRI; PMID 23523156
- ABCB1: ExTRI; PMID 12174911
- ADH1C (alcohol dehydrogenase 1C (class I), gamma polypeptide): ExTRI; PMID 22301686
- AGO1: ExTRI; PMID 19304753
- AHSG: ExTRI; PMID 17889958
- ALB (albumin): ExTRI; PMID 2227417
- ALDH3B1: ExTRI; PMID 22905112
- ALOX15 (arachidonate 15-lipoxygenase): ExTRI, GEREDB; PMID 18198215
- APC: ExTRI; PMID 23393221
- AR: ExTRI; PMID 21966451
- ASCL1: ExTRI; PMID 15390277, 16371653
- BBC3: ExTRI; PMID 17934815
- BCL2: ExTRI; PMID 22896703
- BCL2L11: ExTRI; PMID 17626006, 23394612
- BRCA1 (BRCA1 DNA repair associated): ExTRI; PMID 19943104, 20631324, 22197621
- BRMS1: ExTRI; PMID 21765477
- CADM1: ExTRI; PMID 21271221
- CBX1: ExTRI; PMID 18332107
- CCNA2: ExTRI; PMID 17698632
- CCNB2: ExTRI; PMID 17868378
- CD2: ExTRI; PMID 9590239
- CD28: ExTRI; PMID 18586981
- CD3E: ExTRI; PMID 9590239
- CD4: ExTRI; PMID 18586981, 20223637
- CD44: ExTRI; PMID 16135786
- CD55: ExTRI; PMID 23284745
- CD70: ExTRI; PMID 20223637, 21550117
- CDC25C: ExTRI; PMID 16807237
- CDH3: ExTRI; PMID 23405208
- CDK1: ExTRI; PMID 16807237
- CDKN2A: ExTRI, GEREDB, NTNU curated, TRRUST; PMID 17490527, 17575144, 17934516, 18038118, 20620135, 21572997, 21868513, 22355787, 22461910, 23249948, 23554223, 24025864
- CFTR: ExTRI; PMID 10417323, 1375221
- CHFR: ExTRI; PMID 21999220
- CISH: ExTRI; PMID 15691336
- CLDN16: ExTRI; PMID 15353399
- CRH: ExTRI; PMID 24065704
- CRP: ExTRI; PMID 22750226
- CSN1S1: ExTRI; PMID 15778982
- CXCL12: ExTRI; PMID 16568088, 17532557
- CYP11A1: ExTRI; PMID 20371701
- CYP19A1: ExTRI; PMID 20082704, 20214950, 21392518
- CYP1A1: ExTRI; PMID 15820101, 17682057
- DLC1: ExTRI; PMID 16862168
- DNMT1: ExTRI; PMID 11290321, 14583449, 18038118, 18567946, 20570896, 21459093, 22362755, 22905112, 22975348, 23457487, 24025864
- DNMT3A: ExTRI; PMID 20155458
- DNMT3B: ExTRI; PMID 16481298, 20155458, 24423239
- DPEP1: ExTRI; PMID 23441133
- EBP: ExTRI; PMID 11089549
- EGFR: ExTRI; PMID 15374953
- EHMT2: ExTRI; PMID 17584191
- ELMO3: ExTRI; PMID 20127720
- EPCAM: ExTRI, TRRUST; PMID 20940408, 24489952
- EREG: ExTRI; PMID 22508389
- ERRFI1 (ERBB receptor feedback inhibitor 1): ExTRI; PMID 22701735
- F7: ExTRI; PMID 22076613
- FAS: ExTRI, NTNU curated; PMID 17960246
- FBLN1: ExTRI; PMID 11850827
- FGFR1: ExTRI; PMID 17172825, 18704159, 21150308, 21779870
- FHIT: ExTRI; PMID 21999220
- FMO3: ExTRI; PMID 22905112
- FOS: ExTRI; PMID 20155458
- FSHB: ExTRI; PMID 20702576, 22645522
- FXN: ExTRI; PMID 22587705
- G6PC1 (glucose-6-phosphatase catalytic subunit 1): ExTRI; PMID 18563384
- GH1: ExTRI; PMID 17998942
- GSTP1: ExTRI, GEREDB; PMID 12543808, 18676679, 19484794
- GTF2F1: ExTRI; PMID 17114178
- HAL: ExTRI; PMID 15741241
- HDAC1: TRRUST; PMID 24475290
- HGF: ExTRI; PMID 22301686
- HR: ExTRI; PMID 20953833
- IGF1: ExTRI; PMID 23335796
- INS: ExTRI; PMID 15862113
- ITGAL: ExTRI; PMID 20223637
- JAK2: ExTRI; PMID 21148317
- JUP: ExTRI; PMID 16887905
- KAT2B: ExTRI; PMID 24037888
- KDR: ExTRI; PMID 22641384
- KIR2DL3 (killer cell immunoglobulin like receptor, two Ig domains and long cytoplasmic tail 3): ExTRI, TRRUST; PMID 19628706
- KIR2DL4: ExTRI; PMID 18586981
- KIR3DL1: ExTRI, NTNU curated; PMID 19628706
- KRT27: ExTRI; PMID 18704159
- KRT9 (keratin 9): ExTRI; PMID 17172825
- L1CAM: ExTRI; PMID 21150308
- LDLR: ExTRI; PMID 16982210
- LHB: ExTRI; PMID 20702576
- LOX: ExTRI; PMID 21148317
- MAPK1: ExTRI; PMID 21868513
- MBD3: ExTRI; PMID 12101420
- MBP: ExTRI; PMID 12101420
- MC2R: ExTRI; PMID 15879363
- MCAT: ExTRI; PMID 16329111
- MDM2: ExTRI; PMID 10934161
- ME3: ExTRI; PMID 18704159, 21150308
- MGMT: ExTRI, TRRUST; PMID 18555750, 19596925
- MIR152: ExTRI; PMID 23125218
- MLH1: ExTRI; PMID 20155458
- MMP2: ExTRI; PMID 19082717
- MMP7: ExTRI; PMID 22076613
- MRC1: ExTRI; PMID 15312538
- MRPL41: ExTRI; PMID 24006445
- MSRB1: ExTRI; PMID 17519015
- MT1A: ExTRI; PMID 12417732, 16329111, 22905112
- MUC1: ExTRI; PMID 18154934
- MUC5AC: ExTRI; PMID 19718656
- MX2: ExTRI; PMID 24056275
- MYLIP (myosin regulatory light chain interacting protein): ExTRI; PMID 23142053
- NFKBIA: ExTRI; PMID 20378831
- NR0B2: ExTRI; PMID 22362755
- OGG1: ExTRI; PMID 22064374
- PAX2: ExTRI, NTNU curated; PMID 21378168
- PCNA: ExTRI; PMID 12101420
- PDCD5 (programmed cell death 5): ExTRI; PMID 16361542
- PDGFB: ExTRI; PMID 16136272
- PDLIM7: ExTRI; PMID 21752916
- PHEX: ExTRI; PMID 20817730
- PLA2G2A: ExTRI; PMID 24518041
- PLAT: ExTRI; PMID 21437359, 24117907
- PLAUR: ExTRI; PMID 16491955
- PML: ExTRI; PMID 15688037
- PPARGC1A: ExTRI; PMID 18563384
- PRC1: ExTRI; PMID 19723660
- PRG4: ExTRI; PMID 18852456
- PRL: ExTRI; PMID 15778982, 7538957
- PRM3: ExTRI; PMID 15691336
- PROM1: TRRUST; PMID 20196115
- PSEN1: ExTRI; PMID 10533070
- PTEN: ExTRI; PMID 19339266, 21229291
- PTGS2: ExTRI, NTNU curated; PMID 24652950
- PTPN6: ExTRI; PMID 15870198, 24058781
- RARB: ExTRI; PMID 14528273, 21868513
- RASSF1: ExTRI, TRRUST; PMID 22762887, 23038753, 24247422
- RBP1: ExTRI; PMID 11319755
- RECK: ExTRI; PMID 17443689
- RETN: ExTRI; PMID 12504108
- RGS10: ExTRI, TRRUST; PMID 24475290
- RRP8: ExTRI; PMID 17172825, 18049164
- RUNX1 (RUNX family transcription factor 1): ExTRI, NTNU curated; PMID 15735013
- RUNX1T1: ExTRI; PMID 15735013
- RUNX3: ExTRI, NTNU curated, TRRUST; PMID 22274925
- SCNN1A: ExTRI; PMID 23926181
- SFN: ExTRI; PMID 20625516
- SFRP1: ExTRI, TRRUST; PMID 23770846, 24374650
- SFRP5: TRRUST; PMID 24374650
- SFTPA2: ExTRI; PMID 23069847
- SLC10A2: ExTRI; PMID 12055195
- SLC12A2: ExTRI; PMID 21814290
- SLC2A4: ExTRI; PMID 22735681
- SLC38A2: ExTRI; PMID 21386061
- SOCS1: ExTRI; PMID 23242177
- SOCS3 (suppressor of cytokine signaling 3): ExTRI; PMID 15554904
- SPARC: ExTRI; PMID 18458674
- SUV39H1: ExTRI; PMID 17172825, 17584191
- TAT: ExTRI; PMID 9147420
- TNF: ExTRI; PMID 21765477, 22742857, 23335796, 24875904
- TP53: ExTRI, TRRUST; PMID 11304577, 11965244, 15657147, 21042757, 24006445
- TXNRD1: ExTRI; PMID 23154180
- UGT1A7: ExTRI; PMID 15820101
- WIF1: ExTRI; PMID 16501252
